Category: Melanin-concentrating hormone
Organism: Homo sapiens
Source: GPCRdb, subfamily

Members (2):
1. MCHR1, MCHR2